Pathway figure: SteatoNet: The First Integrated Human Metabolic Model with Multi-layered Regulation to Investigate Liver-Associated Pathologies
Paper: SteatoNet: The First Integrated Human Metabolic Model with Multi-layered Regulation to Investigate Liver-Associated Pathologies. Adviti Naik, et al. PLoS Comput Biol. 2014 Dec;10(12):e1003993. PMC4263370, F6
Text mining of the figure suggests these Homo sapiens genes: LPA, ADIPOR1, ADIPOR2, MAG, PPARA, TLR4

Caption: The represented pathways highlight high impact branches that significantly influence hepatic triglyceride concentration. The branch-points in the red boxes indicate high impact branches with low tolerance to flux alterations. Pathway regulators (blue text) that are influenced by alterations in flux distribution are labelled at the corresponding high impact branch-points. AdipoR- Adiponectin Receptor, AMPK- Adenosine Monophosphate- activated Kinase, BHB- beta-Hydroxybutyrate, ChREBP- Carbohydrate Response Element Binding Protein, CM- Chylomicron, DAG- Diacylglycerol, DHAP- Dihydroxyacetone phosphate, FA- Fatty Acid pool, F6P- Fructose-6-phosphate, F16BP- Fructose-1,6-bisphosphate, FXR- Farnesoid×Receptor, G3P- Glycerol-3-Phosphate, G6P- Glucose-6-Phosphate, HDL- High Density Lipoprotein, HMG CoA- 3-Hydroxy 3-Methylglutaryl CoA, LD- Lipid Droplet, LDL- Low Density Lipoprotein, LPA- Lysophosphatidic Acid, LXR- Liver×Receptor, MAG- Monoacylglycerol, PGC1A- Peroxisome Proliferator- Activated Receptor Gamma Coactivator 1 alpha, PPARA/G- Peroxisome Proliferator- Activated Receptor Alpha/Gamma, SFA CoA- Saturated Fatty Acyl CoA, SREBP- Sterol Regulatory Element Binding Protein, TG- Triglyceride, TLR4- Toll-like Receptor 4, TNFA- Tumour Necrosis Factor Alpha, USFA CoA- Unsaturated Fatty Acyl CoA, VLDL- Very-Low Density Lipoprotein.
